Reactions with no subsystem in an unnamed organism (part 5 of 6)
Subsystem of m_156_03182016 (BioModels MODEL2204300002), a genome-scale metabolic model of an unnamed organism. It holds 966 reactions and 404 genes.

reaction | equation | compartment | EC | gene rule | PMID
SALCHS4FER3: Salmochelin S4 Fe III reduction Fe III unloading | Reduced riboflavin + 2 Salmochelin-S4-Fe-III => 2 Fe2+ + 2 H+ + Riboflavin + 2 Salmochelin-S4 | cytosol | - | - | -
RBFK: Riboflavin kinase | ATP + Riboflavin => ADP + FMN + H+ | cytosol | 2.7.1.26 | PROKKA_00065 or PROKKA_01762 | -
FMNAT: FMN adenylyltransferase | ATP + FMN + H+ => Flavin adenine dinucleotide oxidized + Diphosphate | cytosol | 2.7.7.2 | PROKKA_00065 | -
FMNRx: FMN reductase | FMN + H+ + Nicotinamide adenine dinucleotide - reduced => Reduced FMN + Nicotinamide adenine dinucleotide | cytosol | 1.5.1.-, 1.5.1.36, 1.5.1.39 | - | -
FLDO: NAD(P)H-flavin oxidoreductase | Reduced FMN + Nicotinamide adenine dinucleotide phosphate => FMN + H+ + Nicotinamide adenine dinucleotide phosphate - reduced | cytosol | - | PROKKA_00554 | -
FMNRy: FMN reductase  NADPH dependent | FMN + H+ + Nicotinamide adenine dinucleotide phosphate - reduced => Nicotinamide adenine dinucleotide phosphate + Flavin mononucleotide reduced | cytosol | - | - | -
FDMO1: FMN dependent monooxygenase  ethanesulfonate | O2 + Ethanesulfonate + Flavin mononucleotide reduced => Acetaldehyde + FMN + H+ + H2O + Sulfite | cytosol | - | PROKKA_00437 | -
ALCD2ir: Alcohol dehydrogenase  reverse rxn  acetaldehyde   ethanol | Acetaldehyde + H+ + Nicotinamide adenine dinucleotide - reduced => Ethanol + Nicotinamide adenine dinucleotide | cytosol | 1.1.1.1, 1.1.1.71 | PROKKA_01145 | -
ALCD2x: Alcohol dehydrogenase (ethanol) | Ethanol + Nicotinamide adenine dinucleotide <=> Acetaldehyde + H+ + Nicotinamide adenine dinucleotide - reduced | cytosol | 1.1.1.1, 1.1.1.71 | PROKKA_01145 | -
ALCD2y: Alcohol dehydrogenase (ethanol, NADP) | Ethanol + Nicotinamide adenine dinucleotide phosphate <=> Acetaldehyde + H+ + Nicotinamide adenine dinucleotide phosphate - reduced | cytosol | 1.1.1.1, 1.1.1.184, 1.1.1.2 | PROKKA_02091 | -
ALDD2x: Aldehyde dehydrogenase (acetaldehyde, NAD) | Acetaldehyde + H2O + Nicotinamide adenine dinucleotide => Acetate + 2 H+ + Nicotinamide adenine dinucleotide - reduced | cytosol | 1.2.1.3, 1.2.1.5 | PROKKA_01878 | -
ALDD2y: Aldehyde dehydrogenase (acetaldehyde, NADP) | Acetaldehyde + H2O + Nicotinamide adenine dinucleotide phosphate => Acetate + 2 H+ + Nicotinamide adenine dinucleotide phosphate - reduced | cytosol | 1.2.1.-, 1.2.1.4, 1.2.1.5 | PROKKA_01878 | -
FDMO_1: FmnRD dependent monooxygenase  methanesulfonate | Methanesulfonate + O2 + Flavin mononucleotide reduced => Formaldehyde + FMN + H+ + H2O + Sulfite | cytosol | - | PROKKA_00437 | -
ALDD1: Aldehyde dehydrogenase  formaldehyde  NAD | Formaldehyde + H2O + Nicotinamide adenine dinucleotide => Formate + 2 H+ + Nicotinamide adenine dinucleotide - reduced | cytosol | 1.2.1.46 | PROKKA_01385 or PROKKA_01528 | -
FDMO2_1: FMN dependent monooxygenase  butanesulfonate | O2 + Butanesulfonate + Flavin mononucleotide reduced => Butanal + FMN + H+ + H2O + Sulfite | cytosol | - | PROKKA_00437 | -
FDMO3_1: FMN dependent monooxygenase  hexanesulfonate | O2 + Flavin mononucleotide reduced + Hexanesulfonate => FMN + H+ + H2O + Sulfite + Hexanal | cytosol | - | PROKKA_00437 | -
ALDD6: Aldehyde dehydrogenase  hexanal  NAD | H2O + Nicotinamide adenine dinucleotide + Hexanal => 2 H+ + Hexanoate (n-C6:0) + Nicotinamide adenine dinucleotide - reduced | cytosol | 1.2.1.3, 1.2.1.36, 1.2.1.48 | - | -
FDMO5_1: FMN dependent monooxygenase  sulfoacetate | O2 + Flavin mononucleotide reduced + Sulfoacetate => FMN + Glyoxylate + H+ + H2O + Sulfite | cytosol | - | PROKKA_00437 | -
GLXO1: Glyoxylate oxidase | Glyoxylate + H2O + Nicotinamide adenine dinucleotide => 2 H+ + Nicotinamide adenine dinucleotide - reduced + Oxalate | cytosol | - | PROKKA_01878 | -
OXADC: Oxalate decarboxylase | H+ + Oxalate => CO2 + Formate | cytosol | 4.1.1.2 | - | -
FDMO6_1: FMN dependent monooxygenase  isethionate | O2 + Flavin mononucleotide reduced + Isethionate => FMN + Glycolaldehyde + H+ + H2O + Sulfite | cytosol | - | PROKKA_00437 | -
RPE: Ribulose 5-phosphate 3-epimerase | D-Ribulose 5-phosphate <=> D-Xylulose 5-phosphate | cytosol | 5.1.3.1 | PROKKA_02305 | -
RPI: Ribose-5-phosphate isomerase | Alpha-D-Ribose 5-phosphate <=> D-Ribulose 5-phosphate | cytosol | 5.3.1.6 | PROKKA_01451 | -
G6PP: Glucose-6-phosphate phosphatase | D-Glucose 6-phosphate + H2O => D-Glucose + Phosphate | cytosol | 3.1.3.58, 3.1.3.9 | PROKKA_00218 | -
HEX1: Hexokinase (D-glucose:ATP) | ATP + D-Glucose => ADP + D-Glucose 6-phosphate + H+ | cytosol | 2.7.1.1, 2.7.1.2 | - | -
PPGKr | D-Glucose 6-phosphate + H2O => D-Glucose + Phosphate | cytosol | - | PROKKA_01615 | -
NDPK2: Nucleoside-diphosphate kinase (ATP:UDP) | ATP + UDP <=> ADP + UTP | cytosol | 2.7.4.6 | PROKKA_01417 | -
NTPP8: Nucleoside triphosphate pyrophosphorylase (utp) | H2O + UTP => H+ + Diphosphate + UMP | cytosol | 3.6.1.8, 3.6.1.9 | PROKKA_00228 | -
MOADSUx: MoaD sulfuration (nadh, assumed) | IscS with bound sulfur + MoaD Protein with bound AMP + Nicotinamide adenine dinucleotide - reduced => AMP + IscS sulfur acceptor protein + MoaD Protein with thiocarboxylate + Nicotinamide adenine dinucleotide | cytosol | - | PROKKA_00945 | -
MPTS: Molybdopterin synthase | Cyclic pyranopterin monophosphate + Cu2+ + 2 MoaD Protein with thiocarboxylate => 5 H+ + 2 MoaD Protein with carboxylate + Molybdopterin | cytosol | - | PROKKA_01987 | -
MPTSS: Molybdopterin synthase sulfurylase | ATP + H+ + MoaD Protein with carboxylate => MoaD Protein with bound AMP + Diphosphate | cytosol | - | PROKKA_02222 | -
MPTAT: Molybdopterin adenylyltransferase | ATP + H+ + Molybdopterin => Adenylated molybdopterin + Diphosphate | cytosol | 2.7.7.75 | PROKKA_01988 | -
MOCOS: Molybdenum cofactor synthase | 2 H+ + Molybdate + Adenylated molybdopterin => AMP + Cu2+ + H2O + Molybdenum cofactor | cytosol | - | PROKKA_01990 or PROKKA_01996 | -
MACPD: Malonyl-ACP decarboxylase | H+ + Malonyl-[acyl-carrier protein] => Acetyl-ACP + CO2 | cytosol | 2.3.1, 4.1.1.87 | PROKKA_01090 or PROKKA_01473 | -
2AGPEAT141: 2-acyl-glycerophospho-ethanolamine acyltransferase (n-C14:1) | 2-Acyl-sn-glycero-3-phosphoethanolamine (n-C14:1) + ATP + Tetradecenoate (n-C14:1) => AMP + Phosphatidylethanolamine (ditetradec-7-enoyl, n-C14:1) + Diphosphate | cytosol | - | - | -
2AGPGAT141: 2-acyl-glycerophospho-glycerol acyltransferase (n-C14:1) | 2-Acyl-sn-glycero-3-phosphoglycerol (n-C14:1) + ATP + Tetradecenoate (n-C14:1) => AMP + Phosphatidylglycerol (ditetradec-7-enoyl, n-C14:1) + Diphosphate | cytosol | - | - | -
FA161ACPHi: Fatty-acyl-ACP hydrolase | H2O + Cis-hexadec-9-enoyl-[acyl-carrier protein] (n-C16:1) => Acyl carrier protein + H+ + Hexadecenoate (n-C16:1) | cytosol | 3.1.2.14 | PROKKA_02034 | -
G3PAT161: Glycerol-3-phosphate acyltransferase (C16:1) | Glycerol 3-phosphate + Cis-hexadec-9-enoyl-[acyl-carrier protein] (n-C16:1) => 1-hexadec-9-enoyl-sn-glycerol 3-phosphate + Acyl carrier protein | cytosol | 2.3.1.15 | - | -
RHACOAR140: 3R  3 Hydroxyacyl CoANADP oxidoreductase | 3-Oxotetradecanoyl-CoA + H+ + Nicotinamide adenine dinucleotide phosphate - reduced <=> Nicotinamide adenine dinucleotide phosphate + (R)-3-hydroxytetradecanoyl-coa | cytosol | 1.1.1.36 | PROKKA_00112 | -
PUTA3 | L-Glutamate 5-semialdehyde + H2O + Nicotinamide adenine dinucleotide => L-Glutamate + 2 H+ + Nicotinamide adenine dinucleotide - reduced | cytosol | 1.2.1.88, 1.5.1.12 | PROKKA_01653 | -
P5CR: Pyrroline-5-carboxylate reductase | 1-Pyrroline-5-carboxylate + 2 H+ + Nicotinamide adenine dinucleotide phosphate - reduced => Nicotinamide adenine dinucleotide phosphate + L-Proline | cytosol | 1.5.1.2 | PROKKA_00287 | -
FUM: Fumarase | Fumarate + H2O <=> L-Malate | cytosol | 4.2.1.2 | PROKKA_00202 | -
DMALRED: (S)-Malate:(acceptor) oxidoreductase | Flavin adenine dinucleotide oxidized + L-Malate => Flavin adenine dinucleotide reduced + Oxaloacetate | cytosol | 1.1.5.4 | PROKKA_01524 | -
MDH2: Malate dehydrogenase (ubiquinone 8 as acceptor) | L-Malate + Ubiquinone-8 => Oxaloacetate + Ubiquinol-8 | cytosol | - | PROKKA_01524 | -
SUCD1: Succinate dehydrogenase | Flavin adenine dinucleotide reduced + Fumarate => Flavin adenine dinucleotide oxidized + Succinate | cytosol | 1.3.5.1 | (PROKKA_00232 and PROKKA_00233 and PROKKA_00234) or (PROKKA_00231 and PROKKA_00232 and PROKKA_00233 and PROKKA_00234) | -
HHDDI: 2-hydroxyhepta-2,4-diene-1,7-dioate isomerase | 2-Hydroxyhepta-2-4-dienedioate <=> 2-Oxohept-3-ene-1,7-dioate | cytosol | - | PROKKA_01374 | -
ACOAD4_1: Acyl CoA dehydrogenase  decanoyl CoA | Nicotinamide adenine dinucleotide + Decanoyl CoA <=> Trans-Dec-2-enoyl-CoA + H+ + Nicotinamide adenine dinucleotide - reduced | cytosol | 1.1.1, 1.3.99.3 | PROKKA_01070 | -
ACOAD4f: Acyl-CoA dehydrogenase (decanoyl-CoA) | Decanoyl-CoA (n-C10:0CoA) + Flavin adenine dinucleotide oxidized <=> Trans-Dec-2-enoyl-CoA + Flavin adenine dinucleotide reduced | cytosol | 1.3.99.3 | PROKKA_01070 | -
ACODA: Acetylornithine deacetylase | N2-Acetyl-L-ornithine + H2O => Acetate + Ornithine | cytosol | 3.5.1.14, 3.5.1.16 | PROKKA_00635 | -
ACPS: Acyl Carrier Protein Synthase | Coenzyme A + H2O => 2 H+ + Pantetheine 4'-phosphate + Adenosine 3',5'-bisphosphate | cytosol | 3, 3.6.1.- | PROKKA_00335 | -
ADK1: Adenylate kinase | AMP + ATP <=> 2 ADP | cytosol | 2.7.4.3 | PROKKA_00745 | -
ADK3: Adentylate kinase (GTP) | AMP + GTP <=> ADP + GDP | cytosol | 2.7.4.10, 2.7.4.4 | PROKKA_00745 | -
ALDD3y: Aldehyde dehydrogenase (propanal, NADP) | H2O + Nicotinamide adenine dinucleotide phosphate + Propanal => 2 H+ + Nicotinamide adenine dinucleotide phosphate - reduced + Propionate (n-C3:0) | cytosol | - | PROKKA_01878 | -
ACCOAL: Acetate-CoA ligase (ADP-forming) | ATP + Coenzyme A + Propionate (n-C3:0) => ADP + Phosphate + Propanoyl-CoA | cytosol | 6.2.1.13 | PROKKA_01474 | -
MMSAD2: Methylmalonate-semialdehyde dehydrogenase (propanol) | Coenzyme A + Nicotinamide adenine dinucleotide + Propanal <=> H+ + Nicotinamide adenine dinucleotide - reduced + Propanoyl-CoA | cytosol | 1.2.1.87 | - | -
PPCOAC: Propionyl-CoA carboxylase | ATP + Bicarbonate + Propanoyl-CoA => ADP + H+ + (S)-Methylmalonyl-CoA + Phosphate | cytosol | 6.4.1.3 | PROKKA_00135 | -
PTA2: Phosphate acetyltransferase | Phosphate + Propanoyl-CoA => Coenzyme A + Propanoyl phosphate | cytosol | 2.3.1.222, 2.3.1.8 | PROKKA_00546 | -
PPAKr: Propionate kinase | ADP + Propanoyl phosphate <=> ATP + Propionate (n-C3:0) | cytosol | 2.7.2.15 | PROKKA_00620 | -
ACS2: Acetyl-CoA synthase (propionate) | ATP + Coenzyme A + Propionate (n-C3:0) => AMP + Propanoyl-CoA + Diphosphate | cytosol | 6.2.1.17 | PROKKA_00451 | -
AMANAPEr: N-acetylmannosamine 6-phosphate epimerase | N-Acetyl-D-mannosamine 6-phosphate <=> N-Acetyl-D-glucosamine 6-phosphate | cytosol | 5.1.3.9 | - | -
AMPTASECG: Alanyl aminopeptidase (cys-gly) | Cys-Gly + H2O => L-Cysteine + Glycine | cytosol | 3.4.11.1, 3.4.11.2, 3.4.11.23 | PROKKA_01013 or PROKKA_01452 | -
AMPTASEPG: Aminopeptidase (pro-gly) | H2O + L-Prolinylglycine => Glycine + L-Proline | cytosol | - | PROKKA_01013 | -
AP4AS: Ap4A synthetase | 2 ATP + H+ => P1,P4-Bis(5'-adenosyl) tetraphosphate + Diphosphate | cytosol | 2.7.7 | PROKKA_00502 | -
AP4AH: Ap4A hydrolase | P1,P4-Bis(5'-adenosyl) tetraphosphate + H2O => 2 ADP + 2 H+ | cytosol | 3.6.1.41 | PROKKA_01343 | -
ARABRr: Arabinose reductase | L-Arabinose + H+ + Nicotinamide adenine dinucleotide phosphate - reduced <=> Nicotinamide adenine dinucleotide phosphate + L Arabinitol | cytosol | 1.1.1.2, 1.1.1.21 | PROKKA_00255 | -
ASNN: L-asparaginase | L-Asparagine + H2O => L-Aspartate + Ammonium | cytosol | 3.5.1.1, 3.5.1.38, 3.5.5.4 | PROKKA_00482 | -
ASPK: Aspartate kinase | L-Aspartate + ATP <=> 4-Phospho-L-aspartate + ADP | cytosol | 2.7.2.4 | PROKKA_00381 | -
ASAD: Aspartate-semialdehyde dehydrogenase | L-Aspartate 4-semialdehyde + Nicotinamide adenine dinucleotide phosphate + Phosphate <=> 4-Phospho-L-aspartate + H+ + Nicotinamide adenine dinucleotide phosphate - reduced | cytosol | 1.2.1.11 | PROKKA_02022 | -
ASADi: Aspartate semialdehyde dehydrogenase  irreversible | 4-Phospho-L-aspartate + H+ + Nicotinamide adenine dinucleotide phosphate - reduced => L-Aspartate 4-semialdehyde + Nicotinamide adenine dinucleotide phosphate + Phosphate | cytosol | - | PROKKA_02022 | -
HSDx | L-Homoserine + Nicotinamide adenine dinucleotide <=> L-Aspartate 4-semialdehyde + H+ + Nicotinamide adenine dinucleotide - reduced | cytosol | - | PROKKA_01582 | -
HSDy: Homoserine dehydrogenase (NADPH) | L-Homoserine + Nicotinamide adenine dinucleotide phosphate <=> L-Aspartate 4-semialdehyde + H+ + Nicotinamide adenine dinucleotide phosphate - reduced | cytosol | 1.1.1.3 | PROKKA_01582 | -
ASNNpp: L-asparaginase | L-Asparagine + H2O => L-Aspartate + Ammonium | periplasm | 3.5.1.1, 3.5.1.38, 3.5.5.4 | PROKKA_00482 | -
ATPHs: ATP amine hydrolysis (spontaneous) | ATP + H+ + H2O => ITP + Ammonium | cytosol | 3.5.4.17, 3.5.4.18 | none (spontaneous) | -
BG_CELLB: Beta glucosidase  cellobiose | H2O + Cellobiose => 2 D-Glucose | extracellular space | 3.2.1.21, 3.2.1.74 | PROKKA_01379 | -
EX_glc__D_e: D-Glucose exchange | D-Glucose <=> | extracellular space | - | - | -
BG_MADG: Beta glucosidase  methyl alpha D glucoside | H2O + Alpha Methyl D glucoside => D-Glucose + Methanol | extracellular space | 3.2.1.21 | PROKKA_01379 | -
EX_meoh_e: Methanol exchange | Methanol <=> | extracellular space | - | - | -
BG_MBDG: Beta glucosidase | H2O + Beta Methylglucoside => D-Glucose + Methanol | extracellular space | 3.2.1.21 | PROKKA_01379 | -
CITL: Citrate lyase | Citrate => Acetate + Oxaloacetate | cytosol | 4.1.3.6 | PROKKA_01843 | -
CPMPS: Cyclic pyranopterin monophosphate synthase | GTP + H2O => Cyclic pyranopterin monophosphate + Diphosphate | cytosol | 4.1.99.18 | PROKKA_01989 or PROKKA_01993 | -
CYO1b | 0.5 O2 + 2 Ferrocytochrome c C42H53FeN8O6S2 => H2O + 2 Ferricytochrome c | cytosol | - | PROKKA_01252 or (PROKKA_01210 and PROKKA_01252 and PROKKA_01253 and PROKKA_01258) | -
DAGK120: Diacylglycerol kinase (n-C12:0) | 1,2-Diacyl-sn-glycerol (didodecanoyl, n-C12:0) + ATP => ADP + H+ + 1,2-didodecanoyl-sn-glycerol 3-phosphate | cytosol | - | PROKKA_00541 | -
DAGK141: Diacylglycerol kinase (n-C14:1) | 1,2-Diacyl-sn-glycerol (ditetradec-7-enoyl, n-C14:1) + ATP => ADP + H+ + 1,2-ditetradec-7-enoyl-sn-glycerol 3-phosphate | cytosol | - | PROKKA_00541 | -
DAGK160: Diacylglycerol kinase (n-C16:0) | 1,2-Diacyl-sn-glycerol (dihexadecanoyl, n-C16:0) + ATP => ADP + H+ + 1,2-dihexadecanoyl-sn-glycerol 3-phosphate | cytosol | 2.7.1.107 | PROKKA_00541 | -
DAGK161: Diacylglycerol kinase (n-C16:1) | 1,2-Diacyl-sn-glycerol (dihexadec-9-enoyl, n-C16:1) + ATP => ADP + H+ + 1,2-dihexadec-9-enoyl-sn-glycerol 3-phosphate | cytosol | - | PROKKA_00541 | -
DAGK180: Diacylglycerol kinase (n-C18:0) | 1,2-Diacyl-sn-glycerol (dioctadecanoyl, n-C18:0) + ATP => ADP + H+ + 1,2-dioctadecanoyl-sn-glycerol 3-phosphate | cytosol | - | PROKKA_00541 | -
DAGK181: Diacylglycerol kinase (n-C18:1) | 1,2-Diacyl-sn-glycerol (dioctadec-11-enoyl, n-C18:1) + ATP => ADP + H+ + 1,2-dioctadec-11-enoyl-sn-glycerol 3-phosphate | cytosol | - | PROKKA_00541 | -
DGUNC: Diguanylate cyclase | 2 GTP => 2 Diphosphate + Cyclic diguanosine monophosphate | cytosol | - | PROKKA_01151 or PROKKA_01692 | -
CDGUNPD: 3,5-cyclic-nucleotide phosphodiesterase | H2O + Cyclic diguanosine monophosphate => H+ + 5-Phosphoguanylyl(3->5)guanosine | cytosol | - | PROKKA_01781 | -
LDGUNPD: Linear diguanylate phosphodiesterase | H2O + 5-Phosphoguanylyl(3->5)guanosine => 2 GMP + H+ | cytosol | - | - | -
DHAK: Dihydroxyacetone kinase | ATP + Dihydroxyacetone => ADP + Dihydroxyacetone phosphate + H+ | cytosol | 2.7.1.29 | PROKKA_01655 | -
DHORD2: Dihydoorotic acid dehydrogenase (quinone8) | (S)-Dihydroorotate + Ubiquinone-8 => Orotate + Ubiquinol-8 | cytosol | - | PROKKA_01248 | -
ENTERES2: Enterochelin Esterase (Fe containing) | Fe-enterobactin + 3 H2O => 3 2,3-dihydroxybenzoylserine + Fe3+ + 3 H+ | cytosol | - | PROKKA_02184 | -
FACOAE100: Fatty-acid-CoA thioesterase (decanoate) | Decanoyl-CoA (n-C10:0CoA) + H2O => Coenzyme A + Decanoate (n-C10:0) + H+ | cytosol | 3.1.2.2 | PROKKA_01456 | -
FACOAE120: Fatty-acid-CoA thioesterase (dodecanoate) | Dodecanoyl-CoA (n-C12:0CoA) + H2O => Coenzyme A + Dodecanoate (n-C12:0) + H+ | cytosol | 3.1.2.2 | PROKKA_01456 | -
FACOAE141: Fatty-acid-CoA thioesterase (tetradecenoate) | H2O + Tetradecenoyl-CoA (n-C14:1CoA) => Coenzyme A + H+ + Tetradecenoate (n-C14:1) | cytosol | - | PROKKA_01456 | -
FACOAE180: Fatty-acid-CoA thioesterase (octadecanoate) | H2O + Stearoyl-CoA (n-C18:0CoA) => Coenzyme A + H+ + Octadecanoate (n-C18:0) | cytosol | 3.1.2.2 | PROKKA_01456 | -
FFSD: Beta-fructofuranosidase | H2O + Sucrose 6-phosphate => D-Fructose + D-Glucose 6-phosphate | cytosol | 3.2.1.26 | PROKKA_02000 | -
FOLR2: Folate reductase | Nicotinamide adenine dinucleotide phosphate - reduced + Folate => 7,8-Dihydrofolate + Nicotinamide adenine dinucleotide phosphate | cytosol | 1.5.1.3 | PROKKA_02021 | -
FRUK: Fructose-1-phosphate kinase | ATP + D-Fructose 1-phosphate => ADP + D-Fructose 1,6-bisphosphate + H+ | cytosol | 2.7.1.56 | PROKKA_01808 | -
GALKr: Galactokinase | ATP + D-Galactose <=> ADP + Alpha-D-Galactose 1-phosphate + H+ | cytosol | 2.7.1.6 | PROKKA_00678 | -
GALM2pp: Aldose-1-epimerase | Beta D-Galactose => D-Galactose | periplasm | 5.1.3.3 | PROKKA_02037 | -
GLUNpp: Glutaminase | L-Glutamine + H2O => L-Glutamate + Ammonium | periplasm | 1.4.1.13, 1.4.7.1, 3.5.1.2 | PROKKA_00482 | -
GLYALDDr: D-Glyceraldehyde dehydrogenase | D-Glyceraldehyde + H2O + Nicotinamide adenine dinucleotide => (R)-Glycerate + 2 H+ + Nicotinamide adenine dinucleotide - reduced | cytosol | 1.2.1.3 | PROKKA_01878 | -
GLYCK2: Glycerate kinase | ATP + (R)-Glycerate => D-Glycerate 2-phosphate + ADP + H+ | cytosol | 2.7.1.165, 2.7.1.31 | - | -
GLYOX: Hydroxyacylglutathione hydrolase | H2O + (R)-S-Lactoylglutathione => Reduced glutathione + H+ + D-Lactate | cytosol | 3.1.2.6 | PROKKA_01529 | -
LDH_D1: LDH D1 | D-Lactate + Menaquinone 6 => Pyruvate + Menaquinol 6 | cytosol | - | PROKKA_01357 | -
GPDDA2: Glycerophosphodiester phosphodiesterase (Glycerophosphoethanolamine) | Sn-Glycero-3-phosphoethanolamine + H2O => Ethanolamine + Glycerol 3-phosphate + H+ | cytosol | 3.1.4.2, 3.1.4.46 | PROKKA_00574 | -
ETHAAL: Ethanolamine ammonia-lyase | Ethanolamine => Acetaldehyde + Ammonium | cytosol | 4.3.1.7 | - | -
G3PT: Glycerol-3-phosphatase | Glycerol 3-phosphate + H2O => Glycerol + Phosphate | cytosol | 3.1.3.2, 3.1.3.21 | PROKKA_00218 | -
GLYK: Glycerol kinase | ATP + Glycerol => ADP + Glycerol 3-phosphate + H+ | cytosol | 2.7.1.30 | PROKKA_01658 | -
GPDDA4: Glycerophosphodiester phosphodiesterase (Glycerophosphoglycerol) | Glycerophosphoglycerol + H2O => Glycerol + Glycerol 3-phosphate + H+ | cytosol | 3.1.4.46 | PROKKA_00574 | -
GTPCI: GTP cyclohydrolase I | GTP + H2O => 2-Amino-4-hydroxy-6-(erythro-1,2,3-trihydroxypropyl)dihydropteridine triphosphate + Formate + H+ | cytosol | 3.5.4.16 | PROKKA_00517 | -
DNTPPA: Dihydroneopterin triphosphate pyrophosphatase | 2-Amino-4-hydroxy-6-(erythro-1,2,3-trihydroxypropyl)dihydropteridine triphosphate + H2O => Dihydroneopterin monophosphate + H+ + Diphosphate | cytosol | 3.6.1.67 | PROKKA_00014 or PROKKA_00471 or PROKKA_00864 | -
DNMPPA: Dihydroneopterin monophosphate dephosphorylase | Dihydroneopterin monophosphate + H2O => Dihydroneopterin + Phosphate | cytosol | 3.6.1, 3.6.1.- | PROKKA_00471 | -
DHNPA_1: Dihydroneopterin aldolase | Dihydroneopterin => Glycolaldehyde + 2 Amino 4 hydroxy 6 hydroxymethyl 7 8 dihydropteridine | cytosol | - | PROKKA_00508 | -
HPPK: 2-amino-4-hydroxy-6-hydroxymethyldihydropteridine diphosphokinase | ATP + 2 Amino 4 hydroxy 6 hydroxymethyl 7 8 dihydropteridine => AMP + H+ + 2 Amino 4 hydroxy 6 hydroxymethyl 7 8 dihydropteridine diphosphate C7H8N5O8P2 | cytosol | - | PROKKA_00508 | -
GTPCII: GTP cyclohydrolase II | GTP + 3 H2O => Formate + 2 H+ + Diphosphate + 2 5 Diamino 6 hydroxy 4 5 phosphoribosylamino pyrimidine | cytosol | - | PROKKA_01095 or PROKKA_01096 | -
DHPPDA: Diaminohydroxyphosphoribosylaminopyrimidine deaminase | H+ + H2O + 2 5 Diamino 6 hydroxy 4 5 phosphoribosylamino pyrimidine => 5-Amino-6-(5'-phosphoribosylamino)uracil + Ammonium | cytosol | - | PROKKA_01094 | -
APRAUR: 5-amino-6-(5-phosphoribosylamino)uracil reductase | 5-Amino-6-(5'-phosphoribosylamino)uracil + H+ + Nicotinamide adenine dinucleotide phosphate - reduced => 5-Amino-6-(5'-phosphoribitylamino)uracil + Nicotinamide adenine dinucleotide phosphate | cytosol | 1.1.1.193 | - | -
PMDPHT: Pyrimidine phosphatase | 5-Amino-6-(5'-phosphoribitylamino)uracil + H2O => 4-(1-D-Ribitylamino)-5-aminouracil + Phosphate | cytosol | 3.1.3.-, 3.1.3.104 | - | -
GTPCII2: GTP cyclohydrolase II (25drapp) | GTP + 3 H2O => 2,5-Diamino-6-(ribosylamino)-4-(3H)-pyrimidinone 5'-phosphate + Formate + 2 H+ + Diphosphate | cytosol | 3.5.4.25 | - | -
DHPPDA2: Diaminohydroxyphosphoribosylaminopryrimidine deaminase (25drapp) | 2,5-Diamino-6-(ribosylamino)-4-(3H)-pyrimidinone 5'-phosphate + H+ + H2O => 5-Amino-6-(5'-phosphoribosylamino)uracil + Ammonium | cytosol | 3.5.4.26 | PROKKA_01094 | -
GTPDPK: GTP diphosphokinase | ATP + GTP => AMP + Guanosine 3'-diphosphate 5'-triphosphate + H+ | cytosol | 2.7.6.5 | PROKKA_01331 | -
GDPTPDP: Guanosine 3'-diphosphate 5'-triphosphate 3'-diphosphatase | Guanosine 3'-diphosphate 5'-triphosphate + H2O => GTP + Diphosphate | cytosol | 3.1.7.2 | PROKKA_00228 | -
GTPDPDP: Guanosine-5'-triphosphate,3'-diphosphate diphosphatase | Guanosine 3'-diphosphate 5'-triphosphate + H2O => H+ + Phosphate + Guanosine 3',5'-bis(diphosphate) | cytosol | 3.6.1.11, 3.6.1.40 | PROKKA_00224 | -
PPGPPDP: Guanosine-3',5'-bis(diphosphate) 3'-diphosphatase | H2O + Guanosine 3',5'-bis(diphosphate) => GDP + Diphosphate | cytosol | 3.1.7.2 | PROKKA_00228 or PROKKA_01219 | -
GTPH1: GTP diphosphohydrolase | GTP + 2 H2O => GMP + 2 H+ + 2 Phosphate | cytosol | 3.6.1.5 | PROKKA_01331 | -
GTPHs: GTP amine hydrolysis (spontaneous) | GTP + H+ + H2O => Ammonium + XTP | cytosol | - | none (spontaneous) | -
NTPP11: Nucleoside triphosphate pyrophosphorylase (xtp) | H2O + XTP => H+ + Diphosphate + Xanthosine 5'-phosphate | cytosol | 3.6.1.-, 3.6.1.66 | PROKKA_01535 | -
H2CO3D: Carboxylic acid dissociation | CO2 + H2O <=> Carbonic acid | cytosol | - | PROKKA_00201 | -
HACD6: 3-hydroxyacyl-CoA dehydrogenase (3-oxotetradecanoyl-CoA) | 3-Oxotetradecanoyl-CoA + H+ + Nicotinamide adenine dinucleotide - reduced <=> (S)-3-Hydroxytetradecanoyl-CoA + Nicotinamide adenine dinucleotide | cytosol | 1.1.1.211, 1.1.1.35 | - | -
HCO3E: HCO3 equilibration reaction | CO2 + H2O <=> H+ + Bicarbonate | cytosol | 4.2.1.1 | PROKKA_00201 (can also be spontaneous) | -
HSK: Homoserine kinase | ATP + L-Homoserine => ADP + H+ + O-Phospho-L-homoserine | cytosol | 2.7.1.39 | PROKKA_01580 | -
THRS: Threonine synthase | H2O + O-Phospho-L-homoserine => Phosphate + L-Threonine | cytosol | 4.2.3.1 | PROKKA_01581 | -
THRD_L: L-threonine deaminase | L-Threonine => 2-Oxobutanoate + Ammonium | cytosol | 4.3.1.19 | PROKKA_00214 | -
INDPYRD: Indole 3 pyruvate decarboxylase | H+ + Indolepyruvate <=> CO2 + Indole 3 acetaldehyde | cytosol | 4.1.1.43, 4.1.1.74 | PROKKA_00633 | -
IPMD: 3-isopropylmalate dehydrogenase | 3-Carboxy-2-hydroxy-4-methylpentanoate + Nicotinamide adenine dinucleotide => 3-Carboxy-4-methyl-2-oxopentanoate + H+ + Nicotinamide adenine dinucleotide - reduced | cytosol | 1.1.1.85 | PROKKA_01504 | -
OMCDC: 2-Oxo-4-methyl-3-carboxypentanoate decarboxylation | 3-Carboxy-4-methyl-2-oxopentanoate + H+ => 4-Methyl-2-oxopentanoate + CO2 | cytosol | 1.1.1.85 | none (spontaneous) | -
IPPMIa: 3-isopropylmalate dehydratase | 3-Carboxy-2-hydroxy-4-methylpentanoate <=> 2-Isopropylmaleate + H2O | cytosol | 4.2.1.33 | PROKKA_02156 and PROKKA_02157 | -
LCADi: Lactaldehyde dehydrogenase | H2O + L-Lactaldehyde + Nicotinamide adenine dinucleotide => 2 H+ + L-Lactate + Nicotinamide adenine dinucleotide - reduced | cytosol | 1.2.1.22 | PROKKA_01878 | -
L_LACD2: L-Lactate dehydrogenase (ubiquinone) | L-Lactate + Ubiquinone-8 => Pyruvate + Ubiquinol-8 | cytosol | 1.1.2.3 | PROKKA_02236 or (PROKKA_00370 and PROKKA_00371) or (PROKKA_00369 and PROKKA_00370 and PROKKA_00371) | -
MAL6PG: Maltose 6  phosphate glucosidase | H2O + Maltose 6'-phosphate => D-Glucose 6-phosphate + D-Glucose | cytosol | 3.2.1.122 | - | -
MCTP1App: Murein crosslinking transpeptidase 1A:(A2pm->D-ala) (periplasm) | Two linked disacharide pentapeptide murein units (uncrosslinked, middle of chain) => D-Alanine + Two disacharide linked murein units, pentapeptide crosslinked tetrapeptide (A2pm->D-ala) (middle of chain) | periplasm | - | PROKKA_00354 or PROKKA_02138 | -
MDDCP1pp: Murein D,D-carboxypeptidase (murein5px4p) (periplasm) | H2O + Two disacharide linked murein units, pentapeptide crosslinked tetrapeptide (A2pm->D-ala) (middle of chain) => D-Alanine + Two disacharide linked murein units, tetrapeptide corsslinked tetrapeptide (A2pm->D-ala) (middle of chain) | periplasm | 3.4.16.4 | - | -
MDDEP1pp: Murein D,D-endopeptidase (murein4px4p) (periplasm) | H2O + Two disacharide linked murein units, tetrapeptide corsslinked tetrapeptide (A2pm->D-ala) (middle of chain) => Two linked disacharide tetrapeptide murein units (uncrosslinked, middle of chain) | periplasm | - | - | -
MLTGY1pp: Murein lytic transglycosylase (murein4p4p) (periplasm) | Two linked disacharide tetrapeptide murein units (uncrosslinked, middle of chain) => 2 N-Acetyl-D-glucosamine(anhydrous)N-Acetylmuramyl-tetrapeptide | periplasm | - | PROKKA_02264 | -
AGM4PApp: N-Acetyl-D-glucosamine(anhydrous)N-Acetylmuramyl-tetrapeptide amidase (periplasm) | N-Acetyl-D-glucosamine(anhydrous)N-Acetylmuramyl-tetrapeptide + H2O => L-alanine-D-glutamate-meso-2,6-diaminoheptanedioate-D-alanine + N-Acetyl-D-glucosamine(anhydrous)N-Acetylmuramic acid | periplasm | - | - | -
MCTP1Bpp: Murein crosslinking transpeptidase 1B:(A2pm->A2pm) (periplasm) | Two linked disacharide pentapeptide murein units (uncrosslinked, middle of chain) => D-Alanyl-D-alanine + Two disacharide linked murein units, pentapeptide corsslinked tripeptide (A2pm->A2pm) (middle of chain) | periplasm | - | PROKKA_00354 or PROKKA_02138 | -
MLDCP3App: Murein L,D-carboxypeptidase (murein5px3p) (periplasm) | H2O + Two disacharide linked murein units, pentapeptide corsslinked tripeptide (A2pm->A2pm) (middle of chain) => D-Alanyl-D-alanine + Two disacharide linked murein units, tripeptide crosslinked tripeptide (A2pm->A2pm) (middle of chain) | periplasm | 3.4.17.13 | - | -
MLDEP1pp: Murein L,D-endopeptidase (murein3px3p) (periplasm) | H2O + Two disacharide linked murein units, tripeptide crosslinked tripeptide (A2pm->A2pm) (middle of chain) => Two linked disacharide tripeptide murein units (uncrosslinked, middle of chain) | periplasm | - | - | -
MLTGY3pp: Murein lytic transglycosylase (murein3p3p) (periplasm) | Two linked disacharide tripeptide murein units (uncrosslinked, middle of chain) => 2 N-Acetyl-D-glucosamine(anhydrous)N-Acetylmuramyl-tripeptide | periplasm | - | PROKKA_02264 | -
AGM3PApp: N-Acetyl-D-glucosamine(anhydrous)N-Acetylmuramyl-tripeptide amidase (periplasm) | N-Acetyl-D-glucosamine(anhydrous)N-Acetylmuramyl-tripeptide + H2O => L-alanine-D-glutamate-meso-2,6-diaminoheptanedioate + N-Acetyl-D-glucosamine(anhydrous)N-Acetylmuramic acid | periplasm | - | - | -
MLTG5: Maltodextrin glucosidase (maltoheptaose) | H2O + Maltoheptaose => D-Glucose + Maltohexaose | cytosol | 3.2.1.20 | PROKKA_00801 | -
MLTG4: Maltodextrin glucosidase (maltohexaose) | H2O + Maltohexaose => D-Glucose + Maltopentaose | cytosol | 3.2.1.20 | PROKKA_00801 | -
MLTG3: Maltodextrin glucosidase (maltopentaose) | H2O + Maltopentaose => D-Glucose + Maltotetraose | cytosol | 3.2.1.20, 3.2.1.74 | PROKKA_00801 | -
MLTG2: Maltodextrin glucosidase (maltotetraose) | H2O + Maltotetraose => D-Glucose + Maltotriose | cytosol | - | PROKKA_00801 | -
MLTG1: Maltodextrin glucosidase (maltotriose) | H2O + Maltotriose => D-Glucose + Maltose | cytosol | 3.2.1.20 | PROKKA_00801 | -
MALT: Alpha glucosidase | H2O + Maltose => 2 D-Glucose | cytosol | 3.2.1.20 | PROKKA_00800 or PROKKA_00801 | -
MLTG6: Maltodextrin glucosidase  dextrin | 2 H2O + Dextrin => 2 D-Glucose | cytosol | - | PROKKA_00801 | -
N2OR: Nitrous oxide reductase (nadh) | H+ + Nitrous oxide + Nicotinamide adenine dinucleotide - reduced => H2O + Nicotinamide adenine dinucleotide + Nitrogen | cytosol | 1.7.99.6 | - | -
NADDP: NAD diphosphatase | H2O + Nicotinamide adenine dinucleotide => AMP + 2 H+ + NMN | cytosol | 3.6.1.22, 3.6.1.9 | PROKKA_00121 or PROKKA_00869 | -